Literature-based illustration of TNFA signaling pathway in the presence and absence of macrophages
Correction to: The efficacy of etanercept as anti-breast cancer treatment is attenuated by residing macrophages. Elnaz Shirmohammadi, et al. BMC Cancer. 2020;20:1126. PMC7678304, Fig. 3

Literature-based illustration of TNF-α signaling pathway in the presence and absence of macrophages

Candidate Homo sapiens genes, from OCR of the figure and alias matching: STAT3, CASP8, CASP9
